GRWD1 (glutamate-rich WD repeat containing 1)
Signalling relations curated in SPIKE. Organism: Homo sapiens.

- Interacts with: DTL (Y2H) [PMID 17145710]; SNRNP40 (Y2H) [PMID 17145710]; PRKAB1 (Y2H) [PMID 17145710]; IKBKE (Y2H) [PMID 17145710]; CUL4B (Y2H) [PMID 17145710]; WDR26 (Y2H) [PMID 17145710]; WDR5B (Y2H) [PMID 17145710]; WDR5 (Y2H) [PMID 17145710]; GRB2 (Y2H) [PMID 17145710]; PACSIN3 (Y2H) [PMID 17145710]; MAP3K14 (Y2H) [PMID 14743216, 17145710]; MAP4K4 [PMID 14743216]; COP1 (Y2H) [PMID 17145710]